Left side:
- 4-iodobenzoyl-CoA [4-iodobenzoyl-CoA(4−)]: CHEBI:188477; formula C28H35IN7O17P3S, charge -4
- H2O [water]: CHEBI:15377; formula H2O, charge 0; SMILES O
Right side:
- 4-hydroxybenzoyl-CoA [4-hydroxybenzoyl-CoA(4−)]: CHEBI:57356; formula C28H36N7O18P3S, charge -4; SMILES CC(C)(COP(=O)([O-])OP(=O)([O-])OC[C@H]1O[C@@H](n2cnc3c(N)ncnc32)[C@H](O)[C@@H]1OP(=O)([O-])[O-])[C@@H](O)C(=O)NCCC(=O)NCCSC(=O)c1ccc(O)cc1
- iodide: CHEBI:16382; formula I, charge -1; SMILES [I-]
- H(+) [hydron]: CHEBI:15378; formula H, charge 1; SMILES [H+]
Status: approved, chemically balanced.

Literature: PMID:7918379

These participants make up RHEA:87719: 4-iodobenzoyl-CoA + H2O = 4-hydroxybenzoyl-CoA + iodide + H(+)
